7''-O-Phosphohygromycin
KEGG compound C03368

Properties
Formula: C20H38N3O16P
Exact mass: 607.1990
Mol weight: 607.50

Reactions
ATP + Hygromycin B <=> ADP + 7''-O-Phosphohygromycin (R03770, EC 2.7.1.119)

Cross-references
PubChem: 6205
ChEBI: 16861
NIKKAJI: J2.741.610A
